Pathway figure: Biosynthetic pathways
Paper: A Cholesterol Biosynthesis Inhibitor Blocks Staphylococcus aureus Virulence. Chia-I Liu, et al. Science. ;319(5868):1391-1394. PMC2747771, F1
Possible Homo sapiens genes, matched automatically to the figure's text: MATN1

Caption: Biosynthetic pathways. (A) Staphyloxanthin biosynthesis (in S. aureus). (B) Cholesterol (in humans) and ergosterol (in, e.g., yeasts and some parasitic protozoa) biosynthesis. Each biosynthetic pathway involves initial formation of presqualene diphosphate, catalyzed by CrtM (S. aureus) or by squalene synthase (SQS). In S. aureus, the NADPH reduction step is absent, resulting in production of dehydrosqualene, not squalene.
